Category: S-100
Organism: Homo sapiens
Source: UniProt family, family

Members (23):
1. S100A1, S100A10, S100A11, S100A12, S100A13, S100A14, S100A16, S100A2, S100A3, S100A4, S100A5, S100A6, S100A7, S100A7A, S100A7L2, S100A8, S100A9, S100B, S100G, S100P, S100Z, SNTN, TCHHL1